Target: RNMT
Organism: Homo sapiens
Identifier: O43148
Protein name: mRNA cap guanine-N(7) methyltransferase

Regulation collected from pathway and interaction resources:
- KPNA2 (Importin subunit alpha-1) inhibits RNMT [HINT, HPRD, HuRI, IntAct, SIGNOR; PMID 35271311, 11114884, 32296183, 26942677]
- RAMAC (RNA guanine-N7 methyltransferase activating subunit) activates RNMT [HINT, HuRI, IntAct, SIGNOR; PMID 27422871, 33961781, 30021884, 32296183]
- CDK1 (Cyclin-dependent kinase 1) activates RNMT [PhosphoSite, SIGNOR, Sparser, iPTMnet; PMID 26942677, 27317694, 27791484]
- HIF1A (Hypoxia-inducible factor 1-alpha) regulates transcription of RNMT [HTRIdb; PMID 19828020]
- Phosphorylation at Thr77 by CDK1 [PhosphoSite, SIGNOR, Sparser; PMID 26942677, 27317694, 27791484]
- Binding partners, no direction known: KPNA6 [HINT, HuRI, IntAct; PMID 33961781, 35271311, 32296183]

Intercellular roles and location: intracellular
SIGNOR pathways: mRNA maturation